RHEA:61116: (2R,3R)-dihydroquercetin + reduced [NADPH--hemoprotein reductase] + O2 = (2R,3R)-dihydromyricetin + oxidized [NADPH--hemoprotein reductase] + H2O + H(+)

Left side:
- (2R,3R)-dihydroquercetin [(+)-taxifolin]: CHEBI:17948; formula C15H12O7, charge 0; SMILES O=C1c2c(O)cc(O)cc2O[C@H](c2ccc(O)c(O)c2)[C@H]1O
- reduced [NADPH--hemoprotein reductase]: GENERIC:11964; reactive part FMNH2 (CHEBI:57618)
- O2 [dioxygen]: CHEBI:15379; formula O2, charge 0; SMILES O=O
Right side:
- (2R,3R)-dihydromyricetin [(+)-dihydromyricetin]: CHEBI:28429; formula C15H12O8, charge 0; SMILES O=C1c2c(O)cc(O)cc2O[C@H](c2cc(O)c(O)c(O)c2)[C@H]1O
- oxidized [NADPH--hemoprotein reductase]: GENERIC:11965; reactive part FMN (CHEBI:58210)
- H2O [water]: CHEBI:15377; formula H2O, charge 0; SMILES O
- H(+) [hydron]: CHEBI:15378; formula H, charge 1; SMILES [H+]
Reaction SMILES (left to right): O=C1C2=C(/C=C(O)\C=C/2O)O[C@H](C2=CC=C(O)C(O)=C2)[C@H]1O.CC1=C(C)C=C2C(=C1)NC1=C(NC(=O)NC1=O)N2C[C@H](O)[C@H](O)[C@H](O)COP(=O)([O-])[O-].O=O>>O=C1C2=C(/C=C(O)\C=C/2O)O[C@H](C2=CC(O)=C(O)C(O)=C2)[C@H]1O.CC1=C(C)C=C2C(=C1)/N=C1/C(=O)[N-]C(=O)N=C1N2C[C@H](O)[C@H](O)[C@H](O)COP(=O)([O-])[O-].[H]O[H].[H+]
Status: approved, chemically balanced.
Gene Ontology function: GO:0102405 (+)-taxifolin 5'-hydroxylase activity
Cross-references: MetaCyc RXN-13718; KEGG R03639
Comment: RHEA:61116 part of RHEA:61108
Specific form of: a 3'-hydroxy,5'-unsubstituted flavanone + reduced [NADPH--hemoprotein reductase] + O2 = a 3',5'-dihydroxyflavanone + oxidized [NADPH--hemoprotein reductase] + H2O + H(+) (RHEA:18797)

Enzymes curated in Swiss-Prot (8 proteins, 6 organisms):
- Crocosmia x crocosmiiflora (Montbretia) (Crocosmia aurea x Crocosmia pottsii): CYP75B138, Flavonoid 3',5'-hydroxylase CYP75B138 (A0A4D6Q414; physiological direction left-to-right; experimental; PMID:31004005)
- Petunia hybrida (Petunia): CYP75A1, Flavonoid 3',5'-hydroxylase 1 (P48418; physiological direction left-to-right; experimental; PMID:10476065); CYP75A3, Flavonoid 3',5'-hydroxylase 2 (P48419; physiological direction left-to-right; by similarity)
- Campanula medium (Canterbury bells): CYP75A6, Flavonoid 3',5'-hydroxylase (O04773; physiological direction left-to-right; by similarity)
- Eustoma russellianum (Showy prairie gentian) (Eustoma grandiflorum): CYP75A7, Flavonoid 3',5'-hydroxylase (O04790; physiological direction left-to-right; curator inference; PMID:10567704); CYP75A5, Flavonoid 3',5'-hydroxylase (Q96418; physiological direction left-to-right; by similarity)
- Gentiana triflora (Clustered gentian): CYP75A4, Flavonoid 3',5'-hydroxylase (Q96581; physiological direction left-to-right; by similarity)
- Solanum melongena (Eggplant) (Aubergine): CYP75A2, Flavonoid 3',5'-hydroxylase (P37120; physiological direction left-to-right; by similarity)

Literature: PMID:31004005
